NFKBIZ (nuclear factor of kappa light polypeptide gene enhancer in B-cells inhibitor, zeta)
Signalling relations curated in SPIKE. Organism: Homo sapiens.

- Member of: IkB (family)
- Upstream: mir-124a inhibits (-) NFKBIZ by translational regulation [Lindenblatt 2009, PMID 19502795]
- Downstream: NFKBIZ inhibits (-) STAT3 by physical interaction [Wu 2009, PMID 19595668]
- Interacts with: STAT3 (IP) [PMID 19595668]